Text mining of the figure suggests these Homo sapiens genes: SHH, SMO, SUFU, GLI1

Caption: Sonic hedgehog signaling pathway. In the absence of hedgehog ligand, Ptch inhibits Smo, resulting in formation of Gli repressor that inhibits target genes. Ptch and SUFU function as tumor suppressors. Hedgehog ligand’s interaction with Ptch results in its degradation, allowing a signaling cascade mediated by Smo that forms GliA. This transcription factor activates genes associated with tumor proliferation. Inhibitors of Smo represent a potential therapeutic target against GSCs. GliA—Gli activator, GliR—gli repressor, HH—hedgehog ligand, Ptch—Patched, Smo—smoothened, SUFU—Suppressor of fused homolog.
Paper: Molecular Pathways and Genomic Landscape of Glioblastoma Stem Cells: Opportunities for Targeted Therapy. Andrew M. Hersh, et al. Cancers (Basel). 2022 Aug;14(15):3743. PMC9367289, F1
Pathway figure: Molecular Pathways and Genomic Landscape of Glioblastoma Stem Cells: Opportunities for Targeted Therapy
